Organism: Escherichia coli K-12

Components:
dnaA (Chromosomal replication initiator protein DnaA, UniProt P03004)
hupA (DNA-binding protein HU-alpha, UniProt P0ACF0), 2 copies

Evidence: physical interaction evidence used in manual assertion (ECO:0000353); intact:EBI-6530560

Complex: DnaA-HU complex, variant hupA
Complex Portal accession: CPX-1962
Also called: DnaA-HUa-DNA-complex; DnaA-HUalpha-DNA-complex; DnaA-DbhA-DNA complex

HU dimers (alpha homodimers as well as alpha-beta dimers [CPX-1958]) are essential proteins during the DnaA-dependent initiation of replication. They facilitate DnaA oligomerization and proper timing of initiation of replication, potentially by suppressing dnaA binding to DNA at a low affinity binding site, I3.

Properties: HU forms a homodimer (CPX-1959) that binds to the DnaA oligomer (CPX-1943) at the replication origin (oriC).

Gene Ontology: DNA replication origin binding (GO:0003688); DNA replication initiation (GO:0006270); DnaA-HU complex (GO:1990103)